Prenylquinone biosynthesis in Hordeum vulgare (Barley)

Class: Cofactor biosynthesis

Member: 4-hydroxyphenylpyruvate dioxygenase, UniProt O48604, EC 1.13.11.27
  3-(4-hydroxyphenyl)pyruvate + O2 = homogentisate + CO2 [RHEA:16189]
  Cofactors: Fe cation
  Location: Cytoplasm
